Haiman2020 Functional enzyme states in the E.coli glycolytic proteome metabolic model (BioModels MODEL2012150003): genome-scale metabolic model of Escherichia coli
Dynamic model utilizing mass action kinetics to compute the functional states of the E.coli glycolytic proteome, providing insight into distribution of catalytic activities of enzymes for different metabolic states. Glycolytic model is derived from the iML1515 E.coli constraint-based reconstruction and contains 17 enzyme modules (12 enzymes plus an additional isozyme for PFK, FBP, FBA, PGM, and PYK). Each enzyme module represents the microscopic steps of the enzymatic mechanism using mass action kinetics and the MASSef package for enzyme fitting (https://github.com/opencobra/MASSef). Two ensembles of 1000 models were parameterized without prior knowledge of enzyme concentrations using E.coli growth data from (DOI:https://doi.org/10.1016/j.cels.2015.09.008). One ensemble representing growth on a glucose carbon source and the other representing growth on a pyruvate carbon source, and the parameterized ensembles were simulated to steady state. The ensembles were used to elucidate thermodynamic shift in the metabolic state, and fractional abundances for individual enzyme states were calculated using the model, providing insight into how catalytic activity is distributed across isozymes. All models associated with the example are found in the GitHub repository at (https://github.com/SBRG/MASSpy-publication/case-study), including iPython notebooks to construct all model variations presented in the publication.

The model has 122 reactions, 120 metabolites and 17 genes. Metabolites by compartment: cytosol 120.

Subsystems (reactions, genes):
- PFK1 enzyme module reactions: 34, 1
- Exchange and demand reactions: 14, 0
- PGK enzyme module reactions: 9, 1
- GAPD enzyme module reactions: 6, 1
- PPS enzyme module reactions: 6, 1
- PFK2 enzyme module reactions: 5, 1
- PYK1 enzyme module reactions: 5, 1
- PYK2 enzyme module reactions: 5, 1
- LDH D enzyme module reactions: 5, 1
- FBP1 enzyme module reactions: 4, 1
- FBP2 enzyme module reactions: 4, 1
- FBA1 enzyme module reactions: 4, 1
- FBA2 enzyme module reactions: 4, 1
- PGI enzyme module reactions: 3, 1
- TPI enzyme module reactions: 3, 1
- PGMi enzyme module reactions: 3, 1
- PGMd enzyme module reactions: 3, 1
- ENO enzyme module reactions: 3, 1
- Reactions with no subsystem: 2, 0